glutaminase

Organism: Escherichia coli K-12

Subunits:
glutaminase 2 (glsB, UniProt P0A6W0), EC 3.5.1.2
glutaminase 1 (glsA, UniProt P77454), EC 3.5.1.2

Reactions catalysed:
L-Glutamine + Water => L-Glutamic acid + Ammonia
D-glutamine + Water => D-Glutamic acid + Ammonia

Regulation:
Adenosine tetraphosphate inhibits (-) glutaminase